POLA1
Type: protein
Organism: Homo sapiens
Identifier: P09884
Protein name: DNA polymerase alpha catalytic subunit

Targets:
1. POLA1 up-regulates DNA_replication (phenotype) (indirect). PMID 19608746
2. POLA1 is a component of DNA polymerase alpha:primase complex (complex). PMID 24043831